MicroRNA-7 targets IGF1R (insulin-like growth factor 1 receptor) in tongue squamous cell carcinoma cells
MicroRNA-7 targets IGF1R (insulin-like growth factor 1 receptor) in tongue squamous cell carcinoma cells. Lu JIANG, et al. Biochem J. ;432(1):199-205. PMC3130335, S1

Solid arrows indicate the miR-7-regulated signalling pathway that is confirmed experimentally in the present study. Broken arrows indicate the miR-7-regulated signalling pathway that was suggested by previous studies. * indicates an miR-7 target predicted by a bioinformatics tool, but not validated experimentally in the present system.

Candidate Homo sapiens genes, from OCR of the figure and alias matching: IRS1, IRS2, RAF1, IGF1R, EGFR
